MNXR187188: reaction in the MetaNetX namespace

Reaction: CDP-L-ribitol (MNXM1092685) + bGalNAc-13-bGlucNAc-14-Man6P-R (MNXM744182) = CMP (MNXM1103302)
Not balanced or not checked.
Compounds:
- CDP-L-ribitol (MNXM1092685; chebi:57608), C14H23N3O15P2, charge -2, SMILES NC1=NC(=O)N([C@@H]2O[C@H](COP(=O)([O-])OP(=O)([O-])OC[C@@H](O)[C@@H](O)[C@@H](O)CO)[C@@H](O)[C@H]2O)C=C1
- bGalNAc-13-bGlucNAc-14-Man6P-R (MNXM744182; seedM:cpd36190), C25H40N3O20P*3, charge -1, SMILES [*][NH2+][C@H](C([*])=O)[C@H]([*])O[C@H]1O[C@H](COP(=O)([O-])[O-])[C@@H](O[C@@H]2O[C@H](CO)[C@@H](O)[C@H](O[C@@H]3O[C@H](CO)[C@H](O)[C@H](O)[C@H]3NC(C)=O)[C@H]2NC(C)=O)[C@H](O)[C@@H]1O
- CMP (MNXM1103302; chebi:60377), C9H12N3O8P, charge -2, SMILES NC1=NC(=O)N([C@@H]2O[C@H](COP(=O)([O-])[O-])[C@@H](O)[C@H]2O)C=C1

The same reaction in each source database:
- ModelSEED rxn46974: CDP-ribitol + bGalNAc-13-bGlucNAc-14-Man6P-R = CMP + H+
